MNXR118387: reaction in the MetaNetX namespace

Reaction: S-adenosyl-L-homocysteine + 4alpha,14alpha-dimethyl-porifersta-8,25(27)-dienol + H(+) = S-adenosyl-L-methionine + obtusifoliol
Mass and charge balanced.
Compounds:
- S-adenosyl-L-homocysteine (MNXM1102167; chebi:57856), C14H20N6O5S, charge 0, SMILES NC1=NC=NC2=C1N=CN2[C@@H]1O[C@H](CSCC[C@H]([NH3+])C(=O)[O-])[C@@H](O)[C@H]1O
- 4alpha,14alpha-dimethyl-porifersta-8,25(27)-dienol (MNXM114459; metacycM:CPD-14905), C31H52O, charge 0, SMILES C=C(C)[C@@H](CC)CC[C@@H](C)[C@H]1CC[C@@]2(C)C3=C(CC[C@]12C)[C@@]1(C)CC[C@H](O)[C@@H](C)[C@@H]1CC3
- H(+) (MNXM1; mnx:PROTON), H, charge 1, SMILES [H+]
- S-adenosyl-L-methionine (MNXM1363767; chebi:59789), C15H23N6O5S, charge 1, SMILES C[S+](CC[C@H]([NH3+])C(=O)[O-])C[C@H]1O[C@@H](N2C=NC3=C2N=CN=C3N)[C@H](O)[C@@H]1O
- obtusifoliol (MNXM732526; chebi:17791), C30H50O, charge 0, SMILES C=C(CC[C@@H](C)[C@H]1CC[C@@]2(C)C3=C(CC[C@]12C)[C@@]1(C)CC[C@H](O)[C@@H](C)[C@@H]1CC3)C(C)C
EC numbers: 2.1.1

The same reaction in each source database:
- MetaCyc RXN-13896: S-adenosyl-L-methionine + obtusifoliol => 4alpha,14alpha-dimethyl-porifersta-8,25(27)-dienol + S-adenosyl-L-homocysteine + H+
